Curated chemical-gene interactions, Comparative Toxicogenomics Database
Organism: organism not stated

Interactions in context:
- the compound binds to and results in decreased activity of CNR2 protein (PMID 11779138, 14741435, 15748152)

Compound: SR 144528 (MeSH C110630)
